EC 1.14.20.7: 2-oxoglutarate/L-arginine monooxygenase/decarboxylase (succinate-forming) (BRENDA) (part 1 of 2)
Synonyms: 2-oxoglutarate-dependent ethylene/succinate-forming enzyme, 2-oxoglutarate-dependent oxygenase-type ethylene-forming-enzyme, 2-oxoglutarate-Fe(II) oxygenase, 2OG-Fe(II) oxygenase, EC 1.14.11.34, EFE, ethylene forming enzyme, ethylene-forming enzyme, More
MetaCyc pathways: D-cycloserine biosynthesis; ethene biosynthesis II (microbes); ethene biosynthesis IV (engineered); ethene biosynthesis V (engineered)

Protein:
- Synechocystis sp. PCC 6803, Pseudomonas syringae, Pseudomonas syringae Kudzu, Escherichia coli, no activity in Penicillium chrysogenum [Zavrel 2016, Eckert 2014, Lynch 2016a, Johansson 2014a, Veetil 2017, Lynch 2016b]
- isolated from Mangifera indica fruits; Fusarium mangiferae [Ansari 2012]
- pv. phaseolicola; Pseudomonas syringae [Guerrero 2012, Johansson 2014b]
- efe (P32021); Pseudomonas savastanoi pv. phaseolicola, Pseudomonas savastanoi pv. phaseolicola PK2 [Johansson 2014a, Martinez 2017, Zhang 2017, Copeland 2021, Xue 2019]
- efe (P32021) (enzyme catalyzes the formation of ethylene and succinate from 2-oxoglutarate, reactions of EC 1.13.12.19 and EC 1.14.11.34; pv. phaseolicola PK2); Pseudomonas syringae [Nagahama 1991]
- efe (P32021) (gene is encoded by an indigenous plasmid, designated pPSP1; pv. phaseolicola PK2); Pseudomonas syringae [Fukuda 1992b]
- efe (P32021) (i.e. Kudzu strain); Pseudomonas savastanoi pv. phaseolicola, Pseudomonas savastanoi pv. phaseolicola PK2 [Martinez 2016]
- efe (P32021) (pv. phaseolicola PK2); Pseudomonas syringae [Fukuda 1992a, Nagahama 1998]
- PDIG_03990 (K9GDR0) (PHI26); Penicillium digitatum [Johansson 2014a]

Reaction and mechanism:
- L-arginine + 2-oxoglutarate + O2 = succinate + CO2 + guanidine + (S)-1-pyrroline-5-carboxylate + H2O (reaction mechanism); Pseudomonas savastanoi pv. phaseolicola [Martinez 2016]
- L-arginine + 2-oxoglutarate + O2 = succinate + CO2 + guanidine + (S)-1-pyrroline-5-carboxylate + H2O (two-pathway reaction mechanism of EFE, structure-function relationship); Pseudomonas savastanoi pv. phaseolicola [Martinez 2017]

Natural substrates and products:
- in a few plant pathogens ethylene is synthesized by an ethylene forming enzyme in a complex multi-step reaction utilizing 2-oxoglutarate, arginine and dioxygen as substrates, resulting in the accumulation of ethylene in the headspace of closed vessels; Pseudomonas syringae [Guerrero 2012]
- 2-oxoglutarate + L-arginine + O2 -> ethylene + succinate + CO2 + guanidine + (S)-1-pyrroline-5-carboxylate + H2O; Pseudomonas syringae, Pseudomonas syringae Kudzu [Eckert 2014]
- 2-oxoglutarate + L-arginine + O2 -> succinate + CO2 + 5-hydroxy-L-arginine; Pseudomonas savastanoi pv. phaseolicola [Martinez 2017]
- 2-oxoglutarate + L-arginine + O2 -> succinate + CO2 + guanidine + (S)-1-pyrroline-5-carboxylate + H2O; Fusarium mangiferae, Pseudomonas syringae, Pseudomonas savastanoi pv. phaseolicola, Pseudomonas savastanoi pv. phaseolicola PK2, Synechocystis sp. PCC 6803, Escherichia coli, Penicillium digitatum [Ansari 2012, Guerrero 2012, Martinez 2016, Zavrel 2016, Lynch 2016a, Johansson 2014a, Johansson 2014b, Martinez 2017, Veetil 2017, Zhang 2017]
- 2-oxoglutarate + O2 -> ethylene + CO2; Pseudomonas savastanoi pv. phaseolicola [Martinez 2017]
- L-arginine + 2-oxoglutarate + O2 -> succinate + CO2 + guanidine + (S)-1-pyrroline-5-carboxylate + H2O; Pseudomonas savastanoi pv. phaseolicola [Copeland 2021, Xue 2019]

Substrates and products:
- cf. EC 1.13.12.19, ethylene production. Selected L-Arg derivatives induce ethylene formation without undergoing hydroxylation, demonstrating that ethylen production and L-Arg hydroxylation activities are not linked. Enzyme EFE utilizes the alternative 2-oxo acid 2-oxoadipate as a cosubstrate (forming glutaric acid) during the hydroxylation of L-Arg, with this reaction unlinked from ethylene formation. The amount of ethylene produced is more than twice the levels of succinate, L-DELTA1-pyrroline-5-carboxylate, or guanidine generated; Pseudomonas savastanoi pv. phaseolicola, Pseudomonas savastanoi pv. phaseolicola PK2 [Martinez 2016]
- substrate binding structures, crystal structure analysis, overview. In all cases of bound 2-oxoglutarate, the carboxylate distal to the metal is stabilized by a salt bridge with R277, and the carboxylate coordinating the metal is stabilized by hydrogen bonds with R171. The C1-carboxylate oxygen of 2-oxoglutarate binds approximately trans to the distal H268 and the C2-oxo oxygen binds opposite D191. L-Arg binds near, but does not coordinate, the metal center in EFE-Mn-2OG-L-Arg; Pseudomonas savastanoi pv. phaseolicola, Pseudomonas savastanoi pv. phaseolicola PK2 [Martinez 2017]
- 2-oxoadipate + L-arginine + O2 -> glutarate + CO2 + guanidine + (S)-1-pyrroline-5-carboxylate + H2O; Pseudomonas savastanoi pv. phaseolicola, Pseudomonas savastanoi pv. phaseolicola PK2 [Martinez 2016]
- 2-oxoglutarate + L-arginine + O2 -> succinate + CO2 + guanidine + (S)-1-pyrroline-5-carboxylate; Pseudomonas syringae [Nagahama 1998]
- 2-oxoglutarate + L-arginine + O2 -> succinate + CO2 + guanidine + (S)-1-pyrroline-5-carboxylate + H2O; Pseudomonas syringae [Lynch 2016b]
- 2-oxoglutarate + L-arginine + O2 -> succinate + CO2 + guanidine + (S)-1-pyrroline-5-carboxylate + H2O (overall reaction, enzyme is highly specific for substrate 2-oxoglutarate. Presence of 2-oxoglutarate, L-arginine, Fe2+ and oxygen is essential for the enzymic reaction); Pseudomonas syringae [Nagahama 1991]
- 3 2-oxoglutarate + L-arginine + 3 O2 -> 2 C2H4 + succinate + 7 CO2 + 3 H2O + guanidine + L-DELTA1-pyrroline-5-carboxylate (cf. EC 1.13.12.19); Pseudomonas syringae [Lynch 2016b]
- 3 2-oxoglutarate + L-arginine + 3 O2 -> 2 C2H4 + succinate + 7 CO2 + 3 H2O + guanidine + L-DELTA1-pyrroline-5-carboxylate (cf. EC 1.14.11.34, reaction, mechanism of the two reaction catalyzed at the same time, overview. Enzyme EFE converts 2-oxoglutarate into ethylene plus three CO2 molecules while also catalyzing the C5 hydroxylation of L-arginine driven by the oxidative decarboxylation of 2-oxoglutarate to form succinate and CO2); Pseudomonas savastanoi pv. phaseolicola [Martinez 2017]
- L-arginine + 2-oxoglutarate + O2 -> succinate + CO2 + guanidine + (S)-1-pyrroline-5-carboxylate + H2O (in the other reaction [EC 1.13.12.19, 2-oxoglutarate dioxygenase (ethene-forming)] the enzyme catalyses the dioxygenation of 2-oxoglutarate forming ethene and three molecules of carbon dioxide. An iron(IV)-oxo intermediate initiates L-arginine oxidation but not ethylene production by the 2-oxoglutarate-dependent oxygenase, ethylene-forming enzyme); Pseudomonas savastanoi pv. phaseolicola [Copeland 2021]
- L-arginine + 2-oxoglutarate + O2 -> succinate + CO2 + guanidine + (S)-1-pyrroline-5-carboxylate + H2O (in the other reaction [EC 1.13.12.19, 2-oxoglutarate dioxygenase (ethene-forming)] the enzyme catalyses the dioxygenation of 2-oxoglutarate forming ethene and three molecules of carbon dioxide. The reaction mechanism of the enzyme (EFE) is studied with QM/MM methods. Based on the results, a branched pathway for the enzyme that can lead either to ethylene or to succinate via L-Arg hydroxylation is proposed. After formation of the Fe-O2 species, the nucleophilic attack of distal oxygen on the keto carbon of 2-oxoglutarate is accompanied by the breaking of the C1-C2 bond in 2-oxoglutarate, leading to an FeII-peroxysuccinate complex with a dissociated CO2. This FeII-peroxysuccinate species serves as the branch point intermediate in the dual transformations by EFE. It can proceed in two directions. In one branch, the subsequent O-O bond cleavage generates the succinate-bound FeIV-oxo intermediate. Next a nearby water molecule binds to the iron to form a hexacoordinated FeIV-oxo intermediate. Hydrogen atom abstraction from L-Arg, hydroxyl radical rebound, and elimination of guanidine from the hydroxylated L-Arg product complete the cycle. This represents the well-established mechanism for substrate oxidation by Fe/2OG oxygenases. Alternatively, starting from FeII-peroxysuccinate, the CO2 insertion into the Fe-O bond gives a peroxic anhydride species. Further steps, including the water binding, O-O bond cleavage, intermolecular proton transfer, and two consecutive C-C bond breaking steps, result in the formation of ethylene. According to our proposed reaction mechanism of EFE, a competition between the CO2 insertion and the O-O bond cleavage from the branch point intermediate governs the product selectivity. The calculated reaction barriers show a preference for the CO2 insertion reaction); Pseudomonas savastanoi pv. phaseolicola [Xue 2019]

Metals and ions:
- Fe2+ (Fe2+-dependent enzyme); Pseudomonas savastanoi pv. phaseolicola [Copeland 2021, Xue 2019]
- Fe2+ (at the active site, enzyme acts as a bidentate ligand and it forms a complex with Fe2+. The Fe2+ is further coordinated to a tridentate Schiffs base of 2-oxoglutarate and L-arginine, whose terminal carboxylate and guanidino groups are trapped by binding sites I and II on the enzyme, respectively); Pseudomonas syringae [Fukuda 1992a]
- Fe2+ (dependent on); Fusarium mangiferae, Pseudomonas savastanoi pv. phaseolicola [Ansari 2012, Martinez 2017]
- Fe2+ (dependent on, required for catalysis); Pseudomonas savastanoi pv. phaseolicola [Martinez 2016]
- Fe2+ (non-heme Fe(II)-dependent ethylene-forming enzyme, the metal ion is hexa-coordinated); Pseudomonas savastanoi pv. phaseolicola [Martinez 2017]
- Fe2+ (required); Pseudomonas savastanoi pv. phaseolicola, Penicillium digitatum [Johansson 2014a, Zhang 2017]
- Fe2+ (required, KM value 0.059 mM); Pseudomonas syringae [Nagahama 1991]

Activators (+):
- ascorbate; Pseudomonas savastanoi pv. phaseolicola [Zhang 2017]
- ascorbate (required); Pseudomonas savastanoi pv. phaseolicola [Martinez 2016]
- D-arginine (3% of the activity with L-arginine); Pseudomonas syringae [Nagahama 1991]
- dithiothreitol; Pseudomonas savastanoi pv. phaseolicola [Zhang 2017]
- L-arginine (highly specific for cofactor L-arginine, KM value 0.018 mM); Pseudomonas syringae [Nagahama 1991]
- L-canavanine sulfate (7% of the activity with L-arginine); Pseudomonas syringae [Nagahama 1991]

Inhibitors (-):
- 4,5-dihydroxy-1,3-benzenedisulfonic acid (1 mM, 0.8% residual activity); Pseudomonas syringae [Nagahama 1991]
- 5,5'-dithio-bis(2-nitrobenzoate) (1 mM, 0.7% residual activity); Pseudomonas syringae [Nagahama 1991]
- CoCl2 (1 mM, 20% residual activity); Pseudomonas syringae [Nagahama 1991]
- CuSO4 (1 mM, 50% residual activity); Pseudomonas syringae [Nagahama 1991]
- EDTA (1 mM, 1% residual activity); Pseudomonas syringae [Nagahama 1991]
- H2O2 (1 mM, 0.7% residual activity); Pseudomonas syringae [Nagahama 1991]
- MnCl2 (1 mM, 6% residual activity); Pseudomonas syringae [Nagahama 1991]
- N-oxalylglycine; Pseudomonas savastanoi pv. phaseolicola [Martinez 2017]
- n-propyl gallate (1 mM, 1% residual activity); Pseudomonas syringae [Nagahama 1991]
- Sodium azide (1 mM, 90% residual activity); Pseudomonas syringae [Nagahama 1991]

KM:
- 0.006 mM for 2-oxoglutarate (mutant H305Q, pH 8.0, 25°C); Pseudomonas syringae [Nagahama 1998]
- 0.007 mM for 2-oxoglutarate (mutant H168Q, pH 8.0, 25°C); Pseudomonas syringae [Nagahama 1998]
- 0.007 mM for 2-oxoglutarate (mutant H284Q, pH 8.0, 25°C); Pseudomonas syringae [Nagahama 1998]
- 0.008 mM for 2-oxoglutarate (mutant H335Q, pH 8.0, 25°C); Pseudomonas syringae [Nagahama 1998]
- 0.01 mM for 2-oxoglutarate (mutant H309Q, pH 8.0, 25°C); Pseudomonas syringae [Nagahama 1998]
- 0.011 mM for 2-oxoglutarate (mutant H169Q, pH 8.0, 25°C); Pseudomonas syringae [Nagahama 1998]
- 0.013 mM for 2-oxoglutarate (wild-type, pH 8.0, 25°C); Pseudomonas syringae [Nagahama 1998]
- 0.015 mM for 2-oxoglutarate (mutant H116Q, pH 8.0, 25°C); Pseudomonas syringae [Nagahama 1998]
- 0.019 mM for 2-oxoglutarate (pH 8.0, 25°C); Pseudomonas syringae [Nagahama 1991]
- 0.031 mM for 2-oxoadipate (pH 7.5, 25°C, recombinant enzyme); Pseudomonas savastanoi pv. phaseolicola [Martinez 2016]
- 0.033 mM for 2-oxoglutarate (mutant H268Q, pH 8.0, 25°C); Pseudomonas syringae [Nagahama 1998]
- 0.05 mM for L-arginine (with 2-oxoglutarate as cosubstrate, at pH 7.5 and 25°C); Pseudomonas savastanoi pv. phaseolicola [Martinez 2016]
- 0.057 mM for 2-oxoglutarate (pH 7.5, 25°C, recombinant enzyme); Pseudomonas savastanoi pv. phaseolicola [Martinez 2016]
- 0.071 mM for L-arginine (with 2-oxoadipate as cosubstrate, at pH 7.5 and 25°C); Pseudomonas savastanoi pv. phaseolicola [Martinez 2016]

kcat:
- 0.0042 s-1 for 2-oxoadipate (pH 7.5, 25°C, recombinant enzyme); Pseudomonas savastanoi pv. phaseolicola [Martinez 2016]
- 0.0045 s-1 for L-arginine (with 2-oxoadipate as cosubstrate, at pH 7.5 and 25°C); Pseudomonas savastanoi pv. phaseolicola [Martinez 2016]
- 0.009 s-1 for 2-oxoglutarate (mutant H268Q, pH 8.0, 25°C); Pseudomonas syringae [Nagahama 1998]
- 0.01 s-1 for 2-oxoglutarate (mutant H284Q, pH 8.0, 25°C); Pseudomonas syringae [Nagahama 1998]
- 0.012 s-1 for 2-oxoglutarate (mutant H116Q, pH 8.0, 25°C); Pseudomonas syringae [Nagahama 1998]
- 0.015 s-1 for 2-oxoglutarate (mutant H168Q, pH 8.0, 25°C); Pseudomonas syringae [Nagahama 1998]
- 0.017 s-1 for 2-oxoglutarate (mutant H309Q, pH 8.0, 25°C); Pseudomonas syringae [Nagahama 1998]
- 0.047 s-1 for 2-oxoglutarate (mutant H169Q, pH 8.0, 25°C); Pseudomonas syringae [Nagahama 1998]
- 0.048 s-1 for L-arginine (at pH 7.5 and 25°C); Pseudomonas savastanoi pv. phaseolicola [Martinez 2016]
- 0.2 s-1 for 2-oxoglutarate (mutant H305Q, pH 8.0, 25°C); Pseudomonas syringae [Nagahama 1998]
- 0.3 s-1 for 2-oxoglutarate (mutant H335Q, pH 8.0, 25°C); Pseudomonas syringae [Nagahama 1998]
- 0.5 s-1 for 2-oxoglutarate (wild-type, pH 8.0, 25°C); Pseudomonas syringae [Nagahama 1998]
- 2.067 s-1 for 2-oxoglutarate (pH 7.5, 25°C, recombinant enzyme); Pseudomonas savastanoi pv. phaseolicola [Martinez 2016]

kcat/KM:
- 0.134 mM-1 s-1 for 2-oxoadipate (pH 7.5, 25°C, recombinant enzyme); Pseudomonas savastanoi pv. phaseolicola [Martinez 2016]
- 0.27 mM-1 s-1 for 2-oxoglutarate (mutant H268Q, pH 8.0, 25°C); Pseudomonas syringae [Nagahama 1998]
- 0.8 mM-1 s-1 for 2-oxoglutarate (mutant H116Q, pH 8.0, 25°C); Pseudomonas syringae [Nagahama 1998]
- 0.97 mM-1 s-1 for L-arginine (at pH 7.5 and 25°C); Pseudomonas savastanoi pv. phaseolicola [Martinez 2016]
- 1.43 mM-1 s-1 for 2-oxoglutarate (mutant H284Q, pH 8.0, 25°C); Pseudomonas syringae [Nagahama 1998]
- 1.67 mM-1 s-1 for 2-oxoglutarate (mutant H309Q, pH 8.0, 25°C); Pseudomonas syringae [Nagahama 1998]
- 2.14 mM-1 s-1 for 2-oxoglutarate (mutant H168Q, pH 8.0, 25°C); Pseudomonas syringae [Nagahama 1998]
- 33.3 mM-1 s-1 for 2-oxoglutarate (mutant H305Q, pH 8.0, 25°C); Pseudomonas syringae [Nagahama 1998]
- 36.26 mM-1 s-1 for 2-oxoglutarate (pH 7.5, 25°C, recombinant enzyme); Pseudomonas savastanoi pv. phaseolicola [Martinez 2016]
- 37.5 mM-1 s-1 for 2-oxoglutarate (mutant H335Q, pH 8.0, 25°C); Pseudomonas syringae [Nagahama 1998]
- 38.5 mM-1 s-1 for 2-oxoglutarate (wild-type, pH 8.0, 25°C); Pseudomonas syringae [Nagahama 1998]
- 4.24 mM-1 s-1 for 2-oxoglutarate (mutant H169Q, pH 8.0, 25°C); Pseudomonas syringae [Nagahama 1998]

Specific activity:
- 660 µmol/min/mg (pH 8.0, 25°C); Pseudomonas syringae [Nagahama 1991]

Function:
- evolution (enzyme EFE is a member of the mononuclear non-heme Fe(II)- and 2-oxoglutarate (2OG)-dependent oxygenase superfamily. It contains a double-stranded beta-helix (DSBH, also known as the jellyroll or cupin fold) core typically found in members of the Fe(II)/2OG-dependent oxygenases); Pseudomonas savastanoi pv. phaseolicola [Martinez 2017]
- evolution (ethylene-forming enzyme (EFE) is a member of the mononuclear non-heme Fe(II)- and 2-oxoglutarate (2OG)-dependent oxygenase superfamily); Pseudomonas savastanoi pv. phaseolicola [Martinez 2016]
- physiological function (Fusarium mangiferae, a pathogen of Mangifera indica, is associated with mango malformation disease due to its stress ethylene production via the 2-oxoglutarate-dependent oxygenase-type ethylene-forming-enzyme (EFE) pathway, overview); Fusarium mangiferae [Ansari 2012]
- physiological function (a non-heme Fe(II)- and 2-oxoglutarate-dependent ethylene-forming enzyme, EFE converts 2-oxoglutarate into ethylene plus three CO2 molecules while also catalyzing the C5 hydroxylation of L-arginine driven by the oxidative decarboxylation of 2-oxoglutarate to form succinate and CO2); Pseudomonas savastanoi pv. phaseolicola [Martinez 2017]
- physiological function (in the presence of O2, the enzyme catalyzes ethylene formation from the substrates 2-oxoglutarate and L-arginine); Pseudomonas syringae [Lynch 2016b]
- physiological function (the enzyme is reported to simultaneously catalyze the conversion of 2OG into ethylene plus three CO2 and the Cdelta hydroxylation of L-arginine (L-Arg) while oxidatively decarboxylating 2-oxoglutarate to form succinate and carbon dioxide. The enzyme produces ethylene, a gas that is widely used as a building block in the production of various plastics, detergents, surfactants, antifreeze, solvents, and other important industrial materials. And ethylene is a plant hormone that plays an important role in growth and development. The ethylene-forming reaction is not intrinsically linked to L-Arg hydroxylation); Pseudomonas savastanoi pv. phaseolicola [Martinez 2016]

Variants:
- improvement of ethylene forming enzyme expression in Escherichia coli, method optimization, overview. Because L-arginine is a co-substrate of 2-oxoglutarate for the production of ethylene, L-arginine availability is improved via deregulation of L-arginine biosynthesis. In Escherichia coli, arginine biosynthesis is controlled by a regulatory protein encoded by argR. Knockout of gene argR alleviates regulation of arginine biosynthesis resulting in increased arginine availability. The removal of arginine biosynthesis regulation in the DELTAargR Escherichia coli mutant strain improves production of ethylene by 36 % compared to the wild-type strain. Knockout of both small and large subunits of the native glutamate synthase (gltBD) might increase 2-oxoglutarate accumulation and production of ethylene. The removal of a third 2-oxoglutarate-consuming pathway, 2-oxoglutarate dehydrogenase (sucA), is also explored. This enzyme catalyzes the formation of succinyl-CoA and CO2 from AKG, and deletion of sucA results in increased 2-oxoglutarate levels in batch culture; Pseudomonas syringae [Lynch 2016b]
- A198V (site-directed mutagenesis, the mutant produces large amounts of L-DELTA1-pyrroline-5-carboxylate but very little ethylene); Pseudomonas savastanoi pv. phaseolicola [Martinez 2017]
- A198V (the mutant shows about 60% of wild type activity); Pseudomonas savastanoi pv. phaseolicola [Martinez 2017]
- A199G (the mutant shows reduced activity compared to the wild type enzyme); Pseudomonas savastanoi pv. phaseolicola, Penicillium digitatum [Johansson 2014a]
- A218R (inactive); Pseudomonas savastanoi pv. phaseolicola [Martinez 2017]
- A218V (the mutant shows about 3% of wild type activity); Pseudomonas savastanoi pv. phaseolicola [Martinez 2017]
- A281V (site-directed mutagenesis, the mutant produces low levels of products in comparison to the wild-type enzyme); Pseudomonas savastanoi pv. phaseolicola [Martinez 2017]
- C317A (the mutant shows about 34% of wild type activity); Pseudomonas savastanoi pv. phaseolicola [Zhang 2017]
- C317S (the mutant shows about 21% of wild type activity); Pseudomonas savastanoi pv. phaseolicola [Zhang 2017]
- D191E (the D191E variant degrades L-Arg and 2-oxoglutarateto pyrroline-5-carboxylate (again detected after reduction to proline and Fmoc derivatization) and succinate nearly stoichiometrically, with only about 5% of the cosubstrate being fragmented to ethylene); Pseudomonas savastanoi pv. phaseolicola [Copeland 2021]
- E213A (the mutant shows about 90% of wild type activity); Pseudomonas savastanoi pv. phaseolicola [Martinez 2017]
- E213A/E215A (the mutant shows about 5% of wild type activity); Pseudomonas savastanoi pv. phaseolicola [Martinez 2017]
- E215A (the mutant shows about 5% of wild type activity); Pseudomonas savastanoi pv. phaseolicola [Martinez 2017]
- E235D (the mutant shows about wild type activity); Pseudomonas savastanoi pv. phaseolicola, Penicillium digitatum [Johansson 2014a]
- E285A (the mutant shows about 10% of wild type activity); Pseudomonas savastanoi pv. phaseolicola [Martinez 2017]
- E285Q (the mutant shows about 25% of wild type activity); Pseudomonas savastanoi pv. phaseolicola [Martinez 2017]
- E84D (inactive); Pseudomonas savastanoi pv. phaseolicola [Zhang 2017]
- E84Q (inactive); Pseudomonas savastanoi pv. phaseolicola [Zhang 2017]
- F175Y (the mutant shows about 18% of wild type activity); Pseudomonas savastanoi pv. phaseolicola [Zhang 2017]
- F278Y (the mutant shows about wild type activity); Pseudomonas savastanoi pv. phaseolicola, Penicillium digitatum [Johansson 2014a]
- F283A (site-directed mutagenesis, replacing F283 by tryptophan, tyrosine, arginine, alanine, and valine leads to the near elimination of ethylene production); Pseudomonas savastanoi pv. phaseolicola [Martinez 2017]
- F283A (the mutant shows about 20% of wild type activity); Pseudomonas savastanoi pv. phaseolicola [Martinez 2017]
- F283R (site-directed mutagenesis, replacing F283 by tryptophan, tyrosine, arginine, alanine, and valine leads to the near elimination of ethylene production); Pseudomonas savastanoi pv. phaseolicola [Martinez 2017]
- F283R (the mutant shows about 20% of wild type activity); Pseudomonas savastanoi pv. phaseolicola [Martinez 2017]
- F283V (site-directed mutagenesis, replacing F283 by tryptophan, tyrosine, arginine, alanine, and valine leads to the near elimination of ethylene production); Pseudomonas savastanoi pv. phaseolicola [Martinez 2017]
- F283V (the mutant shows about 20% of wild type activity); Pseudomonas savastanoi pv. phaseolicola [Martinez 2017]
- F283W (the mutant shows about 20% of wild type activity); Pseudomonas savastanoi pv. phaseolicola [Martinez 2017]
- F283Y (inactive); Pseudomonas savastanoi pv. phaseolicola [Martinez 2017]
- F283Y (site-directed mutagenesis, replacing F283 by tryptophan, tyrosine, arginine, alanine, and valine leads to the near elimination of ethylene production); Pseudomonas savastanoi pv. phaseolicola [Martinez 2017]
- F310R (the mutant shows about 3% of wild type activity); Pseudomonas savastanoi pv. phaseolicola [Martinez 2017]
- F310W (the mutant shows about 30% of wild type activity); Pseudomonas savastanoi pv. phaseolicola [Martinez 2017]
- H116Q (kcat value decreases to 2.4% of wild-type. Mutant is more thermolabile than wild-type); Pseudomonas syringae [Nagahama 1998]
- H116Q (site-directed mutagenesis, the mutant shows reduced activity compared to the wild-type enzyme); Pseudomonas savastanoi pv. phaseolicola [Martinez 2017]
- H168Q (kcat value decreases to 3% of wild-type. Mutant is more thermolabile than wild-type); Pseudomonas syringae [Nagahama 1998]
- H169Q (kcat value decreases to 9.3% of wild-type. Mutant is more thermolabile than wild-type); Pseudomonas syringae [Nagahama 1998]
- H169Q (site-directed mutagenesis, the mutant shows reduced activity compared to the wild-type enzyme); Pseudomonas savastanoi pv. phaseolicola [Martinez 2017]
- H189Q (complete loss of activity); Pseudomonas syringae [Nagahama 1998]
- H233Q (complete loss of activity); Pseudomonas syringae [Nagahama 1998]
- H233Q (site-directed mutagenesis, inactive mutant); Pseudomonas savastanoi pv. phaseolicola [Martinez 2017]
- H268Q (kcat value decreases to 1.8% of wild-type); Pseudomonas syringae [Nagahama 1998]
- H284Q (kcat value decreases to 2% of wild-type. Mutant is more thermolabile than wild-type); Pseudomonas syringae [Nagahama 1998]
- H284Q (site-directed mutagenesis, the mutant shows reduced activity compared to the wild-type enzyme); Pseudomonas savastanoi pv. phaseolicola [Martinez 2017]
- H305Q (kcat value decreases to 40% of wild-type); Pseudomonas syringae [Nagahama 1998]
- H309Q (kcat value decreases to 3.3% of wild-type. Mutant is more thermolabile than wild-type); Pseudomonas syringae [Nagahama 1998]
- H309Q (site-directed mutagenesis, the mutant shows reduced activity compared to the wild-type enzyme); Pseudomonas savastanoi pv. phaseolicola [Martinez 2017]
- H335Q (kcat value decreases to 60% of wild-type); Pseudomonas syringae [Nagahama 1998]
- I254M (the mutant shows about wild type activity); Pseudomonas savastanoi pv. phaseolicola, Penicillium digitatum [Johansson 2014a]
- I304N (the mutant shows reduced activity compared to the wild type enzyme); Pseudomonas savastanoi pv. phaseolicola, Penicillium digitatum [Johansson 2014a]
- I322V (the mutant shows about wild type activity); Pseudomonas savastanoi pv. phaseolicola, Penicillium digitatum [Johansson 2014a]
- L22M (the mutant shows about wild type activity); Pseudomonas savastanoi pv. phaseolicola, Penicillium digitatum [Johansson 2014a]
- L73K (the mutant shows about 60% of wild type activity); Pseudomonas savastanoi pv. phaseolicola [Martinez 2017]
- L73R (the mutant shows about 40% of wild type activity); Pseudomonas savastanoi pv. phaseolicola [Martinez 2017]
- R171A (inactive); Pseudomonas savastanoi pv. phaseolicola [Zhang 2017]
- R171A (site-directed mutagenesis, the mutant is soluble, it produces no detectable ethylene); Pseudomonas savastanoi pv. phaseolicola [Martinez 2017]
- R171K (inactive); Pseudomonas savastanoi pv. phaseolicola [Zhang 2017]
- R184A (the mutant shows about 75% of wild type activity); Pseudomonas savastanoi pv. phaseolicola [Martinez 2017]
- R277A (site-directed mutagenesis, the mutant is expressed in inclusion bodies); Pseudomonas savastanoi pv. phaseolicola [Martinez 2017]
- R316A (the mutant shows about 3.7% of wild type activity); Pseudomonas savastanoi pv. phaseolicola [Zhang 2017]
- R316K (the mutant shows about 13% of wild type activity); Pseudomonas savastanoi pv. phaseolicola [Zhang 2017]
- S81R (the mutant shows about 5% of wild type activity); Pseudomonas savastanoi pv. phaseolicola [Martinez 2017]
- S81Y (the mutant shows about 5% of wild type activity); Pseudomonas savastanoi pv. phaseolicola [Martinez 2017]
- T86S (the mutant shows about 31% of wild type activity); Pseudomonas savastanoi pv. phaseolicola [Zhang 2017]
- T86V (inactive); Pseudomonas savastanoi pv. phaseolicola [Zhang 2017]
- V172T (the mutant shows about wild type activity); Pseudomonas savastanoi pv. phaseolicola, Penicillium digitatum [Johansson 2014a]
- V196F (inactive); Pseudomonas savastanoi pv. phaseolicola [Martinez 2017]
- V196F (site-directed mutagenesis, the mutant is expressed in inclusion bodies); Pseudomonas savastanoi pv. phaseolicola [Martinez 2017]
- V196R (inactive); Pseudomonas savastanoi pv. phaseolicola [Martinez 2017]
- V212Y/E213S (the mutant shows reduced activity compared to the wild type enzyme); Pseudomonas savastanoi pv. phaseolicola, Penicillium digitatum [Johansson 2014a]
- V270T (the mutant shows about 4.3 % of wild type activity); Pseudomonas savastanoi pv. phaseolicola [Zhang 2017]
- Y192F (the mutant shows about 5.6% of wild type activity); Pseudomonas savastanoi pv. phaseolicola [Zhang 2017]
- Y306A (the mutant shows about 3% of wild type activity); Pseudomonas savastanoi pv. phaseolicola [Martinez 2017]
- Y306F (the mutant shows about 5% of wild type activity); Pseudomonas savastanoi pv. phaseolicola [Martinez 2017]
- Y318F (the mutant shows about 65% of wild type activity); Pseudomonas savastanoi pv. phaseolicola [Zhang 2017]

References:
[Fukuda 1992a] Fukuda, H.; Ogawa, T.; Tazaki, M.; Nagahama, K.; Fujii, T.; Tanase, S.; Morino, Y. Two reactions are simultaneously catalyzed by a single enzyme: The arginine-dependent simultaneous formation of two products, ethylene and succinate, from 2-oxoglutarate by an enzyme from Pseudomonas syringae (1992), Biochem. Biophys. Res. Commun., 188, 483-489.
[Fukuda 1992b] Fukuda, H.; Ogawa, T.; Ishihara, K.; Fujii, T.; Nagahama, K.; Omata, T.; Inoue, Y.; Tanase, S.; Morino, Y. Molecular cloning in Escherichia coli, expression, and nucleotide sequence of the gene for the ethylene-forming enzyme of Pseudomonas syringae pv. phaseolicola PK2 (1992), Biochem. Biophys. Res. Commun., 188, 826-832.
[Nagahama 1998] Nagahama, K.; Yoshino, K.; Matsuoka, M.; Tanase, S.; Ogawa, T.; Fukuda, H. Site-directed mutagenesis of histidine residues in the ethylene-forming enzyme from Pseudomonas syringae (1998), J. Ferment. Bioeng., 85, 255-258.
[Nagahama 1991] Nagahama, K.; Ogawa, T.; Fujii, T.; Tazaki, M.; Tanase, S.; Morino, Y.; Fukuda, H. Purification and properties of an ethylene-forming enzyme from Pseudomonas syringae pv. Phaseolicola PK2 (1991), J. Gen. Microbiol., 137, 2281-2286.
[Ansari 2012] Ansari, M.W.; Shukla, A.; Pant, R.C.; Tuteja, N. First evidence of ethylene production by Fusarium mangiferae associated with mango malformation (2012), Plant Signal. Behav., 8, 86-90.
[Guerrero 2012] Guerrero, F.; Carbonell, V.; Cossu, M.; Correddu, D.; Jones, P.R. Ethylene synthesis and regulated expression of recombinant protein in Synechocystis sp. PCC 6803 (2012), PLoS ONE, 7, e50470.
[Martinez 2016] Martinez, S.; Hausinger, R.P. Biochemical and spectroscopic characterization of the non-heme Fe(II)- and 2-oxoglutarate-dependent ethylene-forming enzyme from Pseudomonas syringae pv. phaseolicola PK2 (2016), Biochemistry, 55, 5989-5999 .
[Zavrel 2016] Zavrel, T.; Knoop, H.; Steuer, R.; Jones, P.R.; Cerveny, J.; Trtilek, M. A quantitative evaluation of ethylene production in the recombinant cyanobacterium Synechocystis sp. PCC 6803 harboring the ethylene-forming enzyme by membrane inlet mass spectrometry (2016), Biores. Technol., 202, 142-151 .
[Eckert 2014] Eckert, C.; Xu, W.; Xiong, W.; Lynch, S.; Ungerer, J.; Tao, L.; Gill, R.; Maness, P.; Yu, J. Ethylene-forming enzyme and bioethylene production (2014), Biotechnol. Biofuels, 7, 33 .
[Lynch 2016a] Lynch, S.; Eckert, C.; Yu, J.; Gill, R.; Maness, P.C. Overcoming substrate limitations for improved production of ethylene in E. coli (2016), Biotechnol. Biofuels, 9, 3.
[Johansson 2014a] Johansson, N.; Persson, K.O.; Larsson, C.; Norbeck, J. Comparative sequence analysis and mutagenesis of ethylene forming enzyme (EFE) 2-oxoglutarate/Fe(II)-dependent dioxygenase homologs (2014), BMC Biochem., 15, 22 .
[Johansson 2014b] Johansson, N.; Persson, K.O.; Quehl, P.; Norbeck, J.; Larsson, C. Ethylene production in relation to nitrogen metabolism in Saccharomyces cerevisiae (2014), FEMS Yeast Res., 14, 1110-1118 .
[Martinez 2017] Martinez, S.; Fellner, M.; Herr, C.Q.; Ritchie, A.; Hu, J.; Hausinger, R.P. Structures and mechanisms of the non-heme Fe(II)- and 2-oxoglutarate-dependent ethylene-forming enzyme Substrate binding creates a twist (2017), J. Am. Chem. Soc., 139, 11980-11988 .
[Veetil 2017] Veetil, V.P.; Angermayr, S.A.; Hellingwerf, K.J. Ethylene production with engineered Synechocystis sp PCC 6803 strains (2017), Microb. Cell Fact., 16, 34 .
[Zhang 2017] Zhang, Z.; Smart, T.J.; Choi, H.; Hardy, F.; Lohans, C.T.; Abboud, M.I.; Richardson, M.S.W.; Paton, R.S.; McDonough, M.A.; Schofield, C.J. Structural and stereoelectronic insights into oxygenase-catalyzed formation of ethylene from 2-oxoglutarate (2017), Proc. Natl. Acad. Sci. USA, 114, 4667-4672 .
[Lynch 2016b] Lynch, S.; Eckert, C.; Yu, J.; Gill, R.; Maness, P.C. Overcoming substrate limitations for improved production of ethylene in E. coli (2016), Biotechnol. Biofuels, 9, 3-13 .
[Copeland 2021] Copeland, R.A.; Davis, K.M.; Shoda, T.K.C.; Blaesi, E.J.; Boal, A.K.; Krebs, C.; Bollinger, J.M. An iron(IV)-oxo intermediate initiating L-arginine oxidation but not ethylene production by the 2-oxoglutarate-dependent oxygenase, ethylene-forming enzyme (2021), J. Am. Chem. Soc., 143, 2293-2303 .
[Xue 2019] Xue, J.; Lu, J.; Lai, W. Mechanistic insights into a non-heme 2-oxoglutarate-dependent ethylene-forming enzyme selectivity of ethylene-formation versusl-Arg hydroxylation (2019), Phys. Chem. Chem. Phys., 21, 9957-9968 .